Pathway: peptidoglycan biosynthesis
Organism: Cereibacter sphaeroides (strain ATCC 17029 / ATH 2.4.9) (Rhodobacter sphaeroides)

Class: Cell wall biogenesis

Member: D-alanine--D-alanine ligase, gene ddl (Rsph17029_0787), UniProt A3PHT2, EC 6.3.2.4
  2 D-alanine + ATP = D-alanyl-D-alanine + ADP + phosphate + H(+) [RHEA:11224]
  Cofactors: Mg(2+), Mn(2+)
  Location: Cytoplasm
  Evidence for the pathway: by sequence model
Member: Phospho-N-acetylmuramoyl-pentapeptide-transferase, gene mraY (Rsph17029_0777), UniProt A3PHS2, EC 2.7.8.13
  UDP-N-acetyl-alpha-D-muramoyl-L-alanyl-gamma-D-glutamyl-meso-2,6-diaminopimeloyl-D-alanyl-D-alanine + di-trans,octa-cis-undecaprenyl phosphate = di-trans,octa-cis-undecaprenyl diphospho-N-acetyl-alpha-D-muramoyl-L-alanyl-D-glutamyl-meso-2,6-diaminopimeloyl-D-alanyl-D-alanine + UMP [RHEA:28386]
  Cofactors: Mg(2+)
  Location: Cell inner membrane; Multi-pass membrane protein
  Function: Catalyzes the initial step of the lipid cycle reactions in the biosynthesis of the cell wall peptidoglycan: transfers peptidoglycan precursor phospho-MurNAc-pentapeptide from UDP-MurNAc-pentapeptide onto the lipid carrier undecaprenyl phosphate, yielding undecaprenyl-pyrophosphoryl-MurNAc-pentapeptide, known as lipid I.
  Evidence for the pathway: by sequence model
Member: UDP-N-acetylglucosamine 1-carboxyvinyltransferase, gene murA (Rsph17029_2286), UniProt A3PM22, EC 2.5.1.7
  phosphoenolpyruvate + UDP-N-acetyl-alpha-D-glucosamine = UDP-N-acetyl-3-O-(1-carboxyvinyl)-alpha-D-glucosamine + phosphate [RHEA:18681]
  Location: Cytoplasm
  Evidence for the pathway: by sequence model
Member: UDP-N-acetylenolpyruvoylglucosamine reductase, gene murB (Rsph17029_0786), UniProt A3PHT1, EC 1.3.1.98
  UDP-N-acetyl-alpha-D-muramate + NADP(+) = UDP-N-acetyl-3-O-(1-carboxyvinyl)-alpha-D-glucosamine + NADPH + H(+) [RHEA:12248]
  Cofactors: FAD
  Location: Cytoplasm
  Evidence for the pathway: by sequence model
Member: UDP-N-acetylmuramate--L-alanine ligase, gene murC (Rsph17029_0784), UniProt A3PHS9, EC 6.3.2.8
  UDP-N-acetyl-alpha-D-muramate + L-alanine + ATP = UDP-N-acetyl-alpha-D-muramoyl-L-alanine + ADP + phosphate + H(+) [RHEA:23372]
  Location: Cytoplasm
  Evidence for the pathway: by sequence model
Member: UDP-N-acetylmuramoylalanine--D-glutamate ligase, gene murD (Rsph17029_0779), UniProt A3PHS4, EC 6.3.2.9
  UDP-N-acetyl-alpha-D-muramoyl-L-alanine + D-glutamate + ATP = UDP-N-acetyl-alpha-D-muramoyl-L-alanyl-D-glutamate + ADP + phosphate + H(+) [RHEA:16429]
  Location: Cytoplasm
  Function: Cell wall formation. Catalyzes the addition of glutamate to the nucleotide precursor UDP-N-acetylmuramoyl-L-alanine (UMA).
  Evidence for the pathway: by sequence model
Member: UDP-N-acetylglucosamine--N-acetylmuramyl-(pentapeptide) pyrophosphoryl-undecaprenol N-acetylglucosamine transferase, gene murG (Rsph17029_0783), UniProt A3PHS8, EC 2.4.1.227
  di-trans,octa-cis-undecaprenyl diphospho-N-acetyl-alpha-D-muramoyl-L-alanyl-D-glutamyl-meso-2,6-diaminopimeloyl-D-alanyl-D-alanine + UDP-N-acetyl-alpha-D-glucosamine = di-trans,octa-cis-undecaprenyl diphospho-[N-acetyl-alpha-D-glucosaminyl-(1->4)]-N-acetyl-alpha-D-muramoyl-L-alanyl-D-glutamyl-meso-2,6-diaminopimeloyl-D-alanyl-D-alanine + UDP + H(+) [RHEA:31227]
  Location: Cell inner membrane; Peripheral membrane protein; Cytoplasmic side
  Evidence for the pathway: by sequence model
Member: Glutamate racemase, gene murI (Rsph17029_1593), UniProt A3PK37, EC 5.1.1.3
  L-glutamate = D-glutamate [RHEA:12813]
  Function: Provides the (R)-glutamate required for cell wall biosynthesis.
  Evidence for the pathway: by sequence model
